Organism: Homo sapiens

Receptors in cell-cell communication lists:
- [this ligand] (Protocadherin alpha-C2): listed by CellChatDB v2; PCDH signalling; cell-cell contact; PMID 35253643, 32694982

Ligand: PCDHAC2
Protein name: Protocadherin alpha-C2